Automatic matches of the figure's words to Homo sapiens gene names (unchecked): NF2, PAK1, RASSF4, RASSF6, MST1, GSK3B, LATS1, LATS2, SMAD4, CTNNB1, APC, HIPK2, GH2, AREG, ITGB2, AFP, FGF1, ID1, ID2, NKD1, CCND1, MYC, SOX2, BIRC2, BIRC5
Automatic matches of the figure's words to Mus musculus gene names (unchecked): Gdf6, Nf2, Pak1, Rassf4, Rassf6, Mst1, Gsk3b, lgl, Lats1, Lats2, Smad4, Ctnnb1, Apc, Hipk2, Areg, Itgb2, Afp, Fgf1, Id1, Id2, Axin2, Nkd1, Ccnd1, Myc, Sox2, Birc2, Birc5

Caption: Hippo signaling pathway KEGG-based map, showing genes up- (red) and downregulated (green) detected by differential expression (adjusted p-value ≤ 0.05) performed in both the RAS-positive discovery cohort and RAS-positive TCGA cohort.
Paper: Evidence of Cooperation between Hippo Pathway and RAS Mutation in Thyroid Carcinomas. Thaise Nayane Ribeiro Carneiro, et al. Cancers (Basel). 2021 May;13(10):2306. PMC8151534, F7
Pathway figure: Evidence of Cooperation between Hippo Pathway and RAS Mutation in Thyroid Carcinomas
